# (GlcNAc)2 (LFuc)2 (Man)1
KEGG glycan G06960

Properties
* Mass: 878.8
* Composition: (GlcNAc)2 (LFuc)2 (Man)1

Cross-references
* CCSD
* GlyTouCan: G23376ST
* JCGGDB: JCGG-STR012845
